Curated chemical-gene interactions, Comparative Toxicogenomics Database (part 8 of 18)
Organism: Rattus norvegicus

- schizandrin B inhibits the reaction [the compound results in increased expression of HAUS8 mRNA] (PMID 31150632)
- Anthocyanins inhibits the reaction [the compound results in increased expression of HAVCR1 protein] (PMID 30825423)
- schizandrin B inhibits the reaction [the compound results in increased expression of HBEGF mRNA] (PMID 31150632)
- schizandrin B inhibits the reaction [the compound results in increased expression of HCAR2 mRNA] (PMID 31150632)
- schizandrin B inhibits the reaction [the compound results in increased expression of HCCS mRNA] (PMID 31150632)
- schizandrin B inhibits the reaction [the compound results in decreased expression of HDAC11 mRNA] (PMID 31150632)
- schizandrin B inhibits the reaction [the compound results in decreased expression of HDAC5 mRNA] (PMID 31150632)
- schizandrin B inhibits the reaction [the compound results in decreased expression of HDDC3 mRNA] (PMID 31150632)
- schizandrin B inhibits the reaction [the compound results in increased expression of HDGFL3 mRNA] (PMID 31150632)
- schizandrin B inhibits the reaction [the compound results in decreased expression of HDHD3 mRNA] (PMID 31150632)
- schizandrin B inhibits the reaction [the compound results in increased expression of HEATR1 mRNA] (PMID 31150632)
- schizandrin B inhibits the reaction [the compound results in decreased expression of HEBP1 mRNA] (PMID 31150632)
- schizandrin B inhibits the reaction [the compound results in increased expression of HERPUD1 mRNA] (PMID 31150632)
- schizandrin B inhibits the reaction [the compound results in decreased expression of HES6 mRNA] (PMID 31150632)
- schizandrin B inhibits the reaction [the compound results in decreased expression of HEXA mRNA] (PMID 31150632)
- schizandrin B inhibits the reaction [the compound results in decreased expression of HEXB mRNA] (PMID 31150632)
- schizandrin B inhibits the reaction [the compound results in decreased expression of HEXIM1 mRNA] (PMID 31150632)
- schizandrin B inhibits the reaction [the compound results in decreased expression of HGD mRNA] (PMID 31150632)
- Dalteparin promotes the reaction [the compound results in increased expression of HGF protein] (PMID 17166617)
- IFNA1 protein inhibits the reaction [the compound results in increased expression of HGF mRNA] (PMID 12445174)
- IFNG protein inhibits the reaction [the compound results in increased expression of HGF mRNA] (PMID 12445174)
- IL10 protein inhibits the reaction [the compound results in increased expression of HGF mRNA] (PMID 16097045)
- IL10 protein inhibits the reaction [the compound results in increased expression of HGF protein] (PMID 16097045)
- PLAU protein promotes the reaction [the compound results in increased expression of HGF mRNA] (PMID 18481824)
- TNF protein inhibits the reaction [the compound results in increased expression of HGF mRNA] (PMID 12445174)
- schizandrin B inhibits the reaction [the compound results in increased expression of HGS mRNA] (PMID 31150632)
- schizandrin B inhibits the reaction [the compound results in decreased expression of HGSNAT mRNA] (PMID 31150632)
- schizandrin B inhibits the reaction [the compound results in decreased expression of HIBADH mRNA] (PMID 31150632)
- schizandrin B inhibits the reaction [the compound results in increased expression of HID1 mRNA] (PMID 31150632)
- Curcumin inhibits the reaction [the compound results in increased expression of HIF1A mRNA] (PMID 23845850)
- Curcumin inhibits the reaction [the compound results in increased expression of HIF1A protein] (PMID 23845850)
- schizandrin B inhibits the reaction [the compound results in increased expression of HINFP mRNA] (PMID 31150632)
- schizandrin B inhibits the reaction [the compound results in decreased expression of HINT3 mRNA] (PMID 31150632)
- schizandrin B inhibits the reaction [the compound results in increased expression of HIP1R mRNA] (PMID 31150632)
- schizandrin B inhibits the reaction [the compound results in decreased expression of HLF mRNA] (PMID 31150632)
- schizandrin B inhibits the reaction [the compound results in decreased expression of HMCN1 mRNA] (PMID 31150632)
- schizandrin B inhibits the reaction [the compound results in increased expression of HMGA1 mRNA] (PMID 31150632)
- the compound affects the localization of and affects the secretion of HMGB1 protein (PMID 22683883)
- Curcumin inhibits the reaction [the compound affects the localization of and affects the secretion of HMGB1 protein] (PMID 22683883)
- Curcumin inhibits the reaction [the compound results in increased expression of HMGB1 mRNA] (PMID 22683883)
- Curcumin inhibits the reaction [the compound results in increased expression of HMGB1 protein] (PMID 22683883)
- allyl sulfide inhibits the reaction [the compound affects the expression of HMGCR protein] (PMID 15900909)
- leucopelargonin inhibits the reaction [the compound affects the expression of HMGCR protein] (PMID 15900909)
- Vitamin E inhibits the reaction [the compound affects the expression of HMGCR protein] (PMID 15900909)
- schizandrin B inhibits the reaction [the compound results in decreased expression of HMGCS1 mRNA] (PMID 31150632)
- schizandrin B inhibits the reaction [the compound results in decreased expression of HMGCS2 mRNA] (PMID 31150632)
- allyl isothiocyanate inhibits the reaction [the compound results in decreased expression of HMOX1 protein] (PMID 27241356)
- [the compound co-treated with diallyl disulfide] results in increased expression of HMOX1 protein (PMID 24293383)
- [the compound co-treated with Diethylnitrosamine] results in decreased expression of HMOX1 protein (PMID 28935427)
- the compound results in increased expression of and results in increased activity of HMOX1 protein (PMID 12963497)
- cobaltiprotoporphyrin inhibits the reaction [the compound results in decreased expression of HMOX1 protein] (PMID 21055838)
- diallyl disulfide inhibits the reaction [the compound results in decreased expression of HMOX1 mRNA] (PMID 24293383)
- Hemin promotes the reaction [the compound results in increased expression of HMOX1 protein] (PMID 17275847)
- Hesperidin inhibits the reaction [[the compound co-treated with Diethylnitrosamine] results in decreased expression of HMOX1 protein] (PMID 28935427)
- IL11 protein promotes the reaction [the compound results in increased expression of HMOX1 mRNA] (PMID 16964402)
- [Ketoconazole co-treated with the compound] results in increased expression of HMOX1 protein (PMID 31168027)
- puerarin inhibits the reaction [the compound results in decreased expression of HMOX1 protein] (PMID 24975872)
- tin mesoporphyrin inhibits the reaction [the compound results in increased activity of HMOX1 protein] (PMID 12963497)
- tin protoporphyrin IX inhibits the reaction [the compound results in increased expression of HMOX1 protein] (PMID 17275847)
- schizandrin B inhibits the reaction [the compound results in increased expression of HNRNPDL mRNA] (PMID 31150632)
- [Olive Oil analog co-treated with the compound] affects the expression of HNRNPF protein (PMID 25303780)
- schizandrin B inhibits the reaction [the compound results in decreased expression of HNRNPM mRNA] (PMID 31150632)
- schizandrin B inhibits the reaction [the compound results in decreased expression of HOGA1 mRNA] (PMID 31150632)
- schizandrin B inhibits the reaction [the compound results in decreased expression of HOMER1 mRNA] (PMID 31150632)
- [the compound co-treated with Azathioprine] results in increased expression of HP protein (PMID 8614026)
- schizandrin B inhibits the reaction [the compound results in decreased expression of HPGDS mRNA] (PMID 31150632)
- schizandrin B inhibits the reaction [the compound results in decreased expression of HPN mRNA] (PMID 31150632)
- schizandrin B inhibits the reaction [the compound results in decreased expression of HPS4 mRNA] (PMID 31150632)
- schizandrin B inhibits the reaction [the compound results in decreased expression of HRG mRNA] (PMID 31150632)
- schizandrin B inhibits the reaction [the compound results in decreased expression of HSD17B11 mRNA] (PMID 31150632)
- schizandrin B inhibits the reaction [the compound results in decreased expression of HSD17B13 mRNA] (PMID 31150632)
- schizandrin B inhibits the reaction [the compound results in decreased expression of HSD17B2 mRNA] (PMID 31150632)
- schizandrin B inhibits the reaction [the compound results in decreased expression of HSD17B4 mRNA] (PMID 31150632)
- schizandrin B inhibits the reaction [the compound results in decreased expression of HSDL2 mRNA] (PMID 31150632)
- schizandrin B inhibits the reaction [the compound results in increased expression of HSF1 mRNA] (PMID 31150632)
- [Dimethylformamide co-treated with the compound] results in increased expression of HSP90B1 protein (PMID 20097184)
- schizandrin B inhibits the reaction [the compound results in increased expression of HSPA1B mRNA] (PMID 31150632)
- schizandrin B inhibits the reaction [the compound results in increased expression of HSPA1L mRNA] (PMID 31150632)
- schizandrin B inhibits the reaction [the compound results in increased expression of HSPA4 mRNA] (PMID 31150632)
- baicalein inhibits the reaction [the compound results in increased expression of HSPA5 protein] (PMID 33779329)
- [Dimethylformamide co-treated with the compound] results in increased expression of HSPA5 mRNA (PMID 20097184)
- [Dimethylformamide co-treated with the compound] results in increased expression of HSPA5 protein (PMID 20097184)
- schizandrin B inhibits the reaction [the compound results in increased expression of HSPA5 mRNA] (PMID 31150632)
- schizandrin B inhibits the reaction [the compound results in increased expression of HSPA8 mRNA] (PMID 31150632)
- schizandrin B inhibits the reaction [the compound results in increased expression of HSPA9 mRNA] (PMID 31150632)
- schizandrin B inhibits the reaction [the compound results in increased expression of HSPB1 mRNA] (PMID 31150632)
- schizandrin B inhibits the reaction [the compound results in increased expression of HSPBAP1 mRNA] (PMID 31150632)
- schizandrin B inhibits the reaction [the compound results in increased expression of HSPH1 mRNA] (PMID 31150632)
- schizandrin B inhibits the reaction [the compound results in increased expression of HTATIP2 mRNA] (PMID 31150632)
- schizandrin B inhibits the reaction [the compound results in decreased expression of HYI mRNA] (PMID 31150632)
- schizandrin B inhibits the reaction [the compound results in decreased expression of HYKK mRNA] (PMID 31150632)
- schizandrin B inhibits the reaction [the compound results in increased expression of HYOU1 mRNA] (PMID 31150632)
- schizandrin B inhibits the reaction [the compound results in increased expression of IARS1 mRNA] (PMID 31150632)
- schizandrin B inhibits the reaction [the compound results in increased expression of ICAM1 mRNA] (PMID 31150632)
- schizandrin B inhibits the reaction [the compound results in decreased expression of ICOSLG mRNA] (PMID 31150632)
- schizandrin B inhibits the reaction [the compound results in decreased expression of IDH1 mRNA] (PMID 31150632)
- schizandrin B inhibits the reaction [the compound results in decreased expression of IDH2 mRNA] (PMID 31150632)
- schizandrin B inhibits the reaction [the compound results in decreased expression of IDO2 mRNA] (PMID 31150632)
- schizandrin B inhibits the reaction [the compound results in decreased expression of IDUA mRNA] (PMID 31150632)
- schizandrin B inhibits the reaction [the compound results in decreased expression of IFI27 mRNA] (PMID 31150632)
- schizandrin B inhibits the reaction [the compound results in decreased expression of IFI35 mRNA] (PMID 31150632)
- schizandrin B inhibits the reaction [the compound results in decreased expression of IFI44L mRNA] (PMID 31150632)
- Curcumin inhibits the reaction [the compound results in increased expression of IFNG protein] (PMID 18006644)
- Folic Acid inhibits the reaction [the compound results in increased expression of IFNG mRNA] (PMID 23374533)
- [Melatonin co-treated with Folic Acid] inhibits the reaction [the compound results in increased expression of IFNG mRNA] (PMID 23374533)
- oxymatrine inhibits the reaction [the compound results in decreased expression of IFNG protein] (PMID 15603720)
- schizandrin B inhibits the reaction [the compound results in increased expression of IFNLR1 mRNA] (PMID 31150632)
- schizandrin B inhibits the reaction [the compound results in increased expression of IFRD1 mRNA] (PMID 31150632)
- schizandrin B inhibits the reaction [the compound results in decreased expression of IFT140 mRNA] (PMID 31150632)
- schizandrin B inhibits the reaction [the compound results in decreased expression of IFT27 mRNA] (PMID 31150632)
- schizandrin B inhibits the reaction [the compound results in decreased expression of IFT46 mRNA] (PMID 31150632)
- schizandrin B inhibits the reaction [the compound results in decreased expression of IFTAP mRNA] (PMID 31150632)
- IGF1 protein inhibits the reaction [the compound results in increased abundance of Copper] (PMID 15745444)
- IGF1 protein inhibits the reaction [the compound results in increased abundance of Iron] (PMID 15745444)
- IGF1 protein inhibits the reaction [the compound results in increased expression of MPO protein] (PMID 15745444)
- IGF1 protein inhibits the reaction [the compound results in increased expression of NOS2 protein] (PMID 15745444)
- IGF1 protein inhibits the reaction [the compound results in increased expression of TF protein] (PMID 15745444)
- IL10 protein affects the reaction [the compound results in increased expression of IGF1 protein] (PMID 12800242)
- schizandrin B inhibits the reaction [the compound results in decreased expression of IGF1 mRNA] (PMID 31150632)
- [the compound co-treated with epigallocatechin gallate] results in decreased expression of IGF1R mRNA (PMID 19646978)
- IL10 protein affects the reaction [the compound results in increased expression of IGF1R protein] (PMID 12800242)
- schizandrin B inhibits the reaction [the compound results in decreased expression of IGF2BP3 mRNA] (PMID 31150632)
- schizandrin B inhibits the reaction [the compound results in decreased expression of IGFALS mRNA] (PMID 31150632)
- schizandrin B inhibits the reaction [the compound results in increased expression of IGFBP1 mRNA] (PMID 31150632)
- schizandrin B inhibits the reaction [the compound results in decreased expression of IGFBP4 mRNA] (PMID 31150632)
- schizandrin B inhibits the reaction [the compound results in decreased expression of IGHA mRNA] (PMID 31150632)
- schizandrin B inhibits the reaction [the compound results in decreased expression of IGSF5 mRNA] (PMID 31150632)
- schizandrin B inhibits the reaction [the compound results in decreased expression of IGTP mRNA] (PMID 31150632)
- schizandrin B inhibits the reaction [the compound results in decreased expression of IHH mRNA] (PMID 31150632)
- Edaravone inhibits the reaction [the compound results in increased expression of IL10 mRNA] (PMID 14567445)
- IL10 protein inhibits the reaction [the compound results in increased abundance of Epoprostenol] (PMID 12632514)
- IL10 protein inhibits the reaction [the compound results in increased expression of IL6 protein] (PMID 14695773)
- IL10 protein inhibits the reaction [the compound results in increased expression of MMP2 mRNA] (PMID 15793858, 18251166)
- IL10 protein inhibits the reaction [the compound results in increased expression of MMP2 protein] (PMID 16552806, 18251166)
- IL10 protein inhibits the reaction [the compound results in increased expression of TGFB1 mRNA] (PMID 16097045, 16688825, 18251166)
- IL10 protein inhibits the reaction [the compound results in increased expression of TGFB1 protein] (PMID 14695773, 16097045, 16688825)
- IL10 protein inhibits the reaction [the compound results in increased expression of TIMP1 mRNA] (PMID 15793858, 18251166)
- IL10 protein inhibits the reaction [the compound results in increased expression of TIMP1 protein] (PMID 16552806, 18251166)
- IL10 protein inhibits the reaction [the compound results in increased expression of TNF protein] (PMID 14695773, 16552806)
- oxymatrine inhibits the reaction [the compound results in increased expression of IL10 protein] (PMID 15603720)
- raspberry ketone inhibits the reaction [the compound results in decreased expression of IL10 mRNA] (PMID 37009719)
- [Resveratrol co-treated with raspberry ketone] inhibits the reaction [the compound results in decreased expression of IL10 mRNA] (PMID 37009719)
- Resveratrol inhibits the reaction [the compound results in decreased expression of IL10 mRNA] (PMID 37009719)
- theanine promotes the reaction [the compound results in increased expression of IL10 protein] (PMID 25852135)
- IL11 protein inhibits the reaction [the compound results in increased expression of NOS2 mRNA] (PMID 16964402)
- IL11 protein inhibits the reaction [the compound results in increased expression of TNF mRNA] (PMID 16964402)
- tin mesoporphyrin inhibits the reaction [IL11 protein inhibits the reaction [the compound results in increased expression of NOS2 mRNA]] (PMID 16964402)
- tin mesoporphyrin inhibits the reaction [IL11 protein inhibits the reaction [the compound results in increased expression of TNF mRNA]] (PMID 16964402)
- schizandrin B inhibits the reaction [the compound results in increased expression of IL17RB mRNA] (PMID 31150632)
- schizandrin B inhibits the reaction [the compound results in increased expression of IL18RAP mRNA] (PMID 31150632)
- alogliptin inhibits the reaction [[Diethylnitrosamine co-treated with the compound] results in increased expression of IL1A protein] (PMID 33840231)
- alogliptin promotes the reaction [taxifolin inhibits the reaction [[Diethylnitrosamine co-treated with the compound] results in increased expression of IL1A protein]] (PMID 33840231)
- [Diethylnitrosamine co-treated with the compound] results in increased expression of IL1A protein (PMID 33840231)
- taxifolin inhibits the reaction [[Diethylnitrosamine co-treated with the compound] results in increased expression of IL1A protein] (PMID 33840231)
- taxifolin promotes the reaction [alogliptin inhibits the reaction [[Diethylnitrosamine co-treated with the compound] results in increased expression of IL1A protein]] (PMID 33840231)
- 1,3,7,9-tetramethyluric acid inhibits the reaction [[Dietary Fats co-treated with Ethanol co-treated with the compound] results in increased expression of IL1B protein] (PMID 35872049)
- boldine inhibits the reaction [the compound results in increased expression of IL1B mRNA] (PMID 38500399)
- Chlorogenic Acid inhibits the reaction [the compound results in increased expression of IL1B mRNA] (PMID 23146752)
- Colforsin inhibits the reaction [the compound results in increased expression of IL1B protein] (PMID 27590029)
- Curcumin inhibits the reaction [the compound results in increased expression of IL1B mRNA] (PMID 17383825)
- Curcumin inhibits the reaction [the compound results in increased expression of IL1B protein] (PMID 17383825)
- [Dietary Fats co-treated with Ethanol co-treated with the compound] results in increased expression of IL1B protein (PMID 35872049)
- Gabexate inhibits the reaction [the compound results in increased expression of IL1B protein] (PMID 15830285)
- Ketoconazole inhibits the reaction [the compound results in increased expression of IL1B protein] (PMID 31168027)
- Melatonin inhibits the reaction [the compound results in increased secretion of IL1B protein] (PMID 15714805)
- Oils, Volatile inhibits the reaction [the compound results in increased expression of IL1B mRNA] (PMID 30578595)
- Plant Extracts inhibits the reaction [the compound results in increased expression of IL1B mRNA] (PMID 17157831)
- raspberry ketone inhibits the reaction [the compound results in increased expression of IL1B mRNA] (PMID 37009719)
- [Resveratrol co-treated with raspberry ketone] inhibits the reaction [the compound results in increased expression of IL1B mRNA] (PMID 37009719)
- Resveratrol inhibits the reaction [the compound results in increased expression of IL1B mRNA] (PMID 37009719)
- Rivaroxaban inhibits the reaction [the compound results in increased expression of IL1B protein] (PMID 30719803)
- Silymarin inhibits the reaction [the compound results in increased expression of IL1B mRNA] (PMID 38500399)
- theanine inhibits the reaction [the compound results in increased expression of IL1B protein] (PMID 25852135)
- [almond oil co-treated with the compound] results in decreased expression of IL1R1 mRNA (PMID 27623180)
- schizandrin B inhibits the reaction [the compound results in increased expression of IL1R2 mRNA] (PMID 31150632)
- schizandrin B inhibits the reaction [the compound results in increased expression of IL1RL1 mRNA] (PMID 31150632)
- oxymatrine inhibits the reaction [the compound results in decreased expression of IL2 protein] (PMID 15603720)
- schizandrin B inhibits the reaction [the compound results in increased expression of IL23A mRNA] (PMID 31150632)
- Curcumin inhibits the reaction [the compound results in decreased expression of IL2RA protein] (PMID 18340409)
- schizandrin B inhibits the reaction [the compound results in decreased expression of IL33 mRNA] (PMID 31150632)
- Edaravone inhibits the reaction [the compound results in increased expression of IL4 mRNA] (PMID 14567445)
- Chlorogenic Acid inhibits the reaction [the compound results in increased expression of IL6 mRNA] (PMID 23146752)
- crocin inhibits the reaction [the compound results in increased expression of IL6 mRNA] (PMID 32633567)
- crocin inhibits the reaction [the compound results in increased expression of IL6 protein] (PMID 25899501, 32633567)
- Curcumin inhibits the reaction [the compound results in increased expression of IL6 mRNA] (PMID 17383825, 22683883)
- Curcumin inhibits the reaction [the compound results in increased expression of IL6 protein] (PMID 18006644)
- Edaravone inhibits the reaction [the compound results in increased expression of IL6 mRNA] (PMID 14567445)
- Ketoconazole inhibits the reaction [the compound results in increased expression of IL6 protein] (PMID 31168027)
- [Methionine co-treated with Betaine co-treated with Choline co-treated with Folic Acid] inhibits the reaction [the compound results in increased expression of IL6 mRNA] (PMID 39736447)
- Oils, Volatile inhibits the reaction [the compound results in increased expression of IL6 mRNA] (PMID 30578595)
- Quercetin inhibits the reaction [the compound results in increased expression of IL6 mRNA] (PMID 22989100)
- raspberry ketone inhibits the reaction [the compound results in increased expression of IL6 mRNA] (PMID 37009719)
- [Resveratrol co-treated with raspberry ketone] inhibits the reaction [the compound results in increased expression of IL6 mRNA] (PMID 37009719)
- Resveratrol inhibits the reaction [the compound results in increased expression of IL6 mRNA] (PMID 37009719)
- Rutin inhibits the reaction [the compound results in increased expression of IL6 mRNA] (PMID 26062544)
- saikosaponin D inhibits the reaction [the compound results in increased expression of IL6 protein] (PMID 17278221)
- theanine inhibits the reaction [the compound results in increased expression of IL6 protein] (PMID 25852135)
- Thioctic Acid inhibits the reaction [the compound results in increased expression of IL6 mRNA] (PMID 29233029)
- schizandrin B inhibits the reaction [the compound results in increased expression of IL7 mRNA] (PMID 31150632)
- schizandrin B inhibits the reaction [the compound results in decreased expression of IMMP2L mRNA] (PMID 31150632)
- schizandrin B inhibits the reaction [the compound results in decreased expression of IMPA2 mRNA] (PMID 31150632)
- schizandrin B inhibits the reaction [the compound results in increased expression of IMPACT mRNA] (PMID 31150632)
- schizandrin B inhibits the reaction [the compound results in increased expression of IMPDH1 mRNA] (PMID 31150632)
- schizandrin B inhibits the reaction [the compound results in increased expression of ING3 mRNA] (PMID 31150632)
- schizandrin B inhibits the reaction [the compound results in increased expression of INHBB mRNA] (PMID 31150632)
- schizandrin B inhibits the reaction [the compound results in decreased expression of INHBC mRNA] (PMID 31150632)
- schizandrin B inhibits the reaction [the compound results in increased expression of IPO4 mRNA] (PMID 31150632)
- schizandrin B inhibits the reaction [the compound results in increased expression of IPPK mRNA] (PMID 31150632)
- schizandrin B inhibits the reaction [the compound results in decreased expression of IQCG mRNA] (PMID 31150632)
- schizandrin B inhibits the reaction [the compound results in decreased expression of IQGAP2 mRNA] (PMID 31150632)
- schizandrin B inhibits the reaction [the compound results in increased expression of IRAK3 mRNA] (PMID 31150632)
- schizandrin B inhibits the reaction [the compound results in decreased expression of IRGM mRNA] (PMID 31150632)
- schizandrin B inhibits the reaction [the compound results in decreased expression of IRGM2 mRNA] (PMID 31150632)
- schizandrin B inhibits the reaction [the compound results in decreased expression of IRX1 mRNA] (PMID 31150632)
- schizandrin B inhibits the reaction [the compound results in increased expression of ISG20L2 mRNA] (PMID 31150632)
- schizandrin B inhibits the reaction [the compound results in decreased expression of ISLR mRNA] (PMID 31150632)
- schizandrin B inhibits the reaction [the compound results in decreased expression of ISOC1 mRNA] (PMID 31150632)
- schizandrin B inhibits the reaction [the compound results in decreased expression of ISOC2B mRNA] (PMID 31150632)
- schizandrin B inhibits the reaction [the compound results in increased expression of ISYNA1 mRNA] (PMID 31150632)
- schizandrin B inhibits the reaction [the compound results in increased expression of ITFG2 mRNA] (PMID 31150632)
- schizandrin B inhibits the reaction [the compound results in increased expression of ITGA2 mRNA] (PMID 31150632)
- schizandrin B inhibits the reaction [the compound results in decreased expression of ITPKA mRNA] (PMID 31150632)
- schizandrin B inhibits the reaction [the compound results in increased expression of ITPKC mRNA] (PMID 31150632)
- schizandrin B inhibits the reaction [the compound results in increased expression of ITPRIPL2 mRNA] (PMID 31150632)
- schizandrin B inhibits the reaction [the compound results in decreased expression of IVD mRNA] (PMID 31150632)
- schizandrin B inhibits the reaction [the compound results in decreased expression of IYD mRNA] (PMID 31150632)
- schizandrin B inhibits the reaction [the compound results in decreased expression of IZUMO4 mRNA] (PMID 31150632)
- schizandrin B inhibits the reaction [the compound results in decreased expression of JADE1 mRNA] (PMID 31150632)
- schizandrin B inhibits the reaction [the compound results in increased expression of JAG2 mRNA] (PMID 31150632)
- Rutin inhibits the reaction [the compound results in increased expression of JAK1 mRNA] (PMID 26062544)
- schizandrin B inhibits the reaction [the compound results in decreased expression of JCHAIN mRNA] (PMID 31150632)
- schizandrin B inhibits the reaction [the compound results in increased expression of JMJD6 mRNA] (PMID 31150632)
- Acetylcysteine inhibits the reaction [the compound results in increased expression of JUN mRNA] (PMID 8825185)
- allyl sulfide inhibits the reaction [the compound results in increased expression of JUN mRNA] (PMID 8825185)
- Phenobarbital promotes the reaction [the compound results in increased expression of JUN mRNA] (PMID 8825185)
- pyridine promotes the reaction [the compound results in increased expression of JUN mRNA] (PMID 8825185)
- schizandrin B inhibits the reaction [the compound results in decreased expression of KANK2 mRNA] (PMID 31150632)
- schizandrin B inhibits the reaction [the compound results in decreased expression of KANSL1L mRNA] (PMID 31150632)
- schizandrin B inhibits the reaction [the compound results in increased expression of KANSL2 mRNA] (PMID 31150632)
- schizandrin B inhibits the reaction [the compound results in decreased expression of KCNA2 mRNA] (PMID 31150632)
- Curcumin inhibits the reaction [the compound results in increased expression of KDR mRNA] (PMID 23845850)
- Curcumin inhibits the reaction [the compound results in increased expression of KDR protein] (PMID 23845850)
- schizandrin B inhibits the reaction [the compound results in decreased expression of KHNYN mRNA] (PMID 31150632)
- schizandrin B inhibits the reaction [the compound results in decreased expression of KIAA0825 mRNA] (PMID 31150632)
- schizandrin B inhibits the reaction [the compound results in decreased expression of KIAA1671 mRNA] (PMID 31150632)

Compound: Carbon Tetrachloride (MeSH D002251)
